Organism: Bacillus cereus (strain ZK / E33L)

Member: Phosphoenolpyruvate carboxykinase (ATP), gene pckA (BCE33L4518), UniProt Q632S4, EC 4.1.1.49
  oxaloacetate + ATP = phosphoenolpyruvate + ADP + CO2 [RHEA:18617]
  Cofactors: Mn(2+)
  Location: Cytoplasm
  Function: Involved in the gluconeogenesis. Catalyzes the conversion of oxaloacetate (OAA) to phosphoenolpyruvate (PEP) through direct phosphoryl transfer between the nucleoside triphosphate and OAA.
  Evidence for the pathway: by sequence model
Member: Glucose-6-phosphate isomerase, gene pgi (BCE33L4630), UniProt Q632G4, EC 5.3.1.9
  alpha-D-glucose 6-phosphate = beta-D-fructose 6-phosphate [RHEA:11816]
  Location: Cytoplasm
  Function: Catalyzes the reversible isomerization of glucose-6-phosphate to fructose-6-phosphate.
  Evidence for the pathway: by sequence model
Member: Triosephosphate isomerase, gene tpiA (BCE33L4826), UniProt Q631M0, EC 5.3.1.1
  D-glyceraldehyde 3-phosphate = dihydroxyacetone phosphate [RHEA:18585]
  Location: Cytoplasm
  Evidence for the pathway: by sequence model

Pathway: gluconeogenesis (carbohydrate biosynthesis) in Bacillus cereus (strain ZK / E33L).
